Triiodothyronine
Cyprinus carpio, Comparative Toxicogenomics Database, MeSH D014284

Interactions in context:
- [Triiodothyronine co-treated with Thyroxine] results in increased expression of COX1 mRNA (PMID 16835292)
- [Triiodothyronine co-treated with Thyroxine] results in increased expression of CPA5 mRNA (PMID 16835292)
- [Triiodothyronine co-treated with Thyroxine] results in increased expression of EEF1A1L1 mRNA (PMID 16835292)
- [Triiodothyronine co-treated with Thyroxine] results in increased expression of ELA2 mRNA (PMID 16835292)
